Text mining of the figure suggests these Homo sapiens genes: TNF, FAS, ATR, PTEN, HK2, ATM, BID, BAX, MTOR, HIPK2, IL1B, DNASE1
Text mining of the figure suggests these Mus musculus genes: Tnf, Fas, Fasl, Apk, Atr, Pten, Hif1a, Hk2, Atm, Bid, Bax, Mtor, Hipk2, ras, Dnase1

Caption: A diagram of mechanistic insight of genistein (Gen) to induce apoptosis in cancer cells. Genistein increases the endoplasmic reticulum (ER) stress-associated protein expressions, such as calpain 1, which cleaves cytosolic Bax and Bid that truncated AIF (tAIF) and cytochrome c (cyt c) release, along with the activation of the apoptotic protease activator factor 1 (APAF1). Genistein triggers the ER stress through upregulation of glucose-regulated protein 78 (GRP78) expression, which increases the activity of protein kinase R-like ER kinase (PERK), which, in turn activates the transcription factor CCAAT/enhancer-binding protein homologous protein (CHOP) to induce apoptosis. To mediate the extrinsic apoptosis, genistein triggers the combination of a ligand (FasL/TNFR1) and a death receptor (Fas/TNF). Meanwhile, genistein triggers the combination of a ligand (FasL/TNFR1) and a death receptor (Fas/TNF) to mediate the extrinsic pathway. Genistein abolishes tumor necrosis factor-α (TNF-α)-induced nuclear factor-κB (NF-κB) translocation as well as phosphorylation of IκB kinase-α/β and IκBα. Genistein also enhances the phosphorylation and activation of ATM/ATR-p53-p21 signaling pathway. Calpain I also permeabilizes lysosomal (lys) membranes, resulting in release of cathepsin B (Cath B) and DNase II. Genistein downregulates hypoxia-inducible factor-1α (HIF-1α), therefore inactivating glucose transporter 1 (GLUT1) or/and hexokinase 2 (HK2), which in turn suppresses aerobic glycolysis and mediates apoptosis.
Paper: Molecular Mechanisms of Action of Genistein in Cancer: Recent Advances. Hardeep Singh Tuli, et al. Front Pharmacol. 2019;10:1336. PMC6910185, F4
Pathway figure: A diagram of mechanistic insight of genistein (Gen) to induce apoptosis in cancer cells
